Curated chemical-gene interactions, Comparative Toxicogenomics Database
Organism: Rattus norvegicus

Interactions in context:
- the compound results in decreased activity of [CHRNA3 protein binds to CHRNB4 protein] (PMID 9687574)
- [CHRNA4 protein binds to CHRNB4 protein] which binds to the compound (PMID 9687574)
- the compound affects the activity of [CHRNA4 protein binds to CHRNB2 protein] (PMID 19047205)
- the compound analog inhibits the reaction [Nicotine results in increased expression of CHRNA4 mRNA] (PMID 28555334)
- [the compound binds to and results in decreased activity of [CHRNA4 protein binds to CHRNB2 protein]] which results in decreased susceptibility to Nicotine (PMID 10945867, 16915382)
- the compound inhibits the reaction [[pozanicline binds to and results in increased activity of [CHRNA4 protein binds to CHRNB2 protein]] which results in increased secretion of Acetylcholine] (PMID 18385335)
- the compound results in decreased activity of [CHRNA4 protein binds to CHRNB2 protein] (PMID 11600638)
- the compound affects the reaction [iodo-alpha-bungarotoxin binds to CHRNA7 protein] (PMID 19448648)
- the compound analog inhibits the reaction [Nicotine results in decreased expression of DNMT1 mRNA] (PMID 28555334)
- the compound analog inhibits the reaction [Nicotine results in increased expression of GAD1 mRNA] (PMID 28555334)
- the compound affects the reaction [Nicotine results in decreased activity of SLC6A3 protein] (PMID 23999947)
- the compound inhibits the reaction [Nicotine results in increased expression of TNFRSF11B mRNA] (PMID 29981921)
- the compound inhibits the reaction [Nicotine results in decreased expression of TNFSF11 mRNA] (PMID 29981921)

Effects on cell and tissue processes:
- the compound inhibits the reaction [Nicotine results in increased excitatory postsynaptic potential], in Entorhinal Cortex, Neurons (PMID 19692619)
- the compound inhibits the reaction [Nicotine results in increased inhibitory postsynaptic potential], in Posterior Horn Cells (PMID 15649448)
- the compound inhibits the reaction [Dimethylphenylpiperazinium Iodide results in increased positive regulation of monoatomic ion transmembrane transport], in Ganglia, Spinal, Neurons, Cells, Cultured (PMID 11600638)
- the compound inhibits the reaction [epibatidine results in increased positive regulation of monoatomic ion transmembrane transport], in Ganglia, Spinal, Neurons, Cells, Cultured (PMID 11600638)
- the compound inhibits the reaction [Nicotine results in increased positive regulation of monoatomic ion transmembrane transport], in Ganglia, Spinal, Neurons, Cells, Cultured (PMID 11600638)
- [the compound results in decreased activity of [CHRNA4 protein binds to CHRNB2 protein]] inhibits the reaction [Dimethylphenylpiperazinium Iodide results in increased positive regulation of monoatomic ion transmembrane transport], in Ganglia, Spinal, Neurons, Cells, Cultured (PMID 11600638)
- [the compound results in decreased activity of [CHRNA4 protein binds to CHRNB2 protein]] inhibits the reaction [epibatidine results in increased positive regulation of monoatomic ion transmembrane transport], in Ganglia, Spinal, Neurons, Cells, Cultured (PMID 11600638)
- [the compound results in decreased activity of [CHRNA4 protein binds to CHRNB2 protein]] inhibits the reaction [Nicotine results in increased positive regulation of monoatomic ion transmembrane transport], in Ganglia, Spinal, Neurons, Cells, Cultured (PMID 11600638)
- [the compound binds to and results in decreased activity of [CHRNA4 protein binds to CHRNB2 protein]] inhibits the reaction [Nicotine results in increased vasodilation], in Cerebral Cortex, Blood Vessels (PMID 19285493)

Compound: Dihydro-beta-Erythroidine (MeSH D004079)
